A KEGG ortholog group

Name of this ortholog: stachydrine N-demethylase, flavoprotein component
KEGG ortholog K24005
Symbol: stc3
